Reaction: L-sorbosone 1,4-lactone [side 1] = L-sorbosone 1,4-lactone [side 2]
Mass and charge balanced. Transport between compartments.
Compounds:
- L-sorbosone 1,4-lactone (MNXM12065; metacycM:CPD-9055), C6H10O6, charge 0, SMILES O=C1C(O)OC(C(O)CO)C1O

The same reaction in each source database:
- ModelSEED: L-sorbosone 1,4-lactone [outside] = L-sorbosone 1,4-lactone [inside]

Names: TRANS-RXNAVI-26433.ce.brachyexp.CPD-9055_CPD-9055

Source identifiers: ModelSEED rxn29435
MetaNetX MNXR178767
